Curated chemical-gene interactions, Comparative Toxicogenomics Database
Organism: Cavia

Interactions in context:
- the compound inhibits the reaction [Pentazocine binds to SIGMAR1 protein] (PMID 21229979)

Compound: 1-cyclohexyl-4-(3-(5-methoxy-1,2,3,4-tetrahydronaphthalen-1-yl)-n-propyl)piperazine (MeSH C097775)
